YdcR regulon
Variovorax paradoxus S110, RegPrecise 3

Regulator family: GntR/MocR
Regulator locus tag: Vapar_4651
Regulog: YdcR - Comamonadaceae
Regulator type: Transcription factor
Size: 3 genes in 1 operons
Method: comparative genomics reconstruction; positions are relative to the first gene's start codon

Regulated operons:
Operon Mpe_A0753-COG2863-COG3258
  Site: ATCTGCTCCGGTGAT-(9)-AACTGCATCTGTTTT at -68 (score 8.6)
  Mpe_A0753 (Vapar_4652): putative transmembrane protein
  COG2863 (Vapar_4653): Probable cytochrome c2
  COG3258 (Vapar_4654): Putative diheme cytochrome c-553
